Text mining of the figure suggests these Homo sapiens genes: CD36, FAT1, LDHA, LDHB, LDHC, GPT, ARID4B, PAH, MIXL1

Caption: The metabolite changes detected by 1H NMR hemolymph analysis and the pathway referenced to the KEGG database show the interrelationship of the identified metabolic pathways involved in the experimental Eri silkworms. Metabolites with increased and decreased levels compared to control silkworms are indicated in red and blue.
Paper: A 1H-NMR Based Study on Hemolymph Metabolomics in Eri Silkworm after Oral Administration of 1-Deoxynojirimycin. Ming-Jie Deng, et al. PLoS One. 2015;10(7):e0131696. PMC4492494, F5
Pathway figure: A 1H-NMR Based Study on Hemolymph Metabolomics in Eri Silkworm after Oral Administration of 1-Deoxynojirimycin
